L-threonine degradation via oxydo-reductase pathway in Photorhabdus laumondii subsp. laumondii (strain DSM 15139 / CIP 105565 / TT01) (Photorhabdus luminescens subsp. laumondii)

Class: Amino-acid degradation

Sub-pathway: glycine from L-threonine
Step 1 of 2: L-threonine 3-dehydrogenase, gene tdh (plu4845), UniProt Q7MY48, EC 1.1.1.103
  L-threonine + NAD(+) = (2S)-2-amino-3-oxobutanoate + NADH + H(+) [RHEA:13161]
  Cofactors: Zn(2+)
  Location: Cytoplasm
  Evidence for the pathway: by sequence model
